Reaction: NADH (MNXM10) + 2-Amino-1-(4-hydroxyphenyl)ethanone (MNXM1100123) = (R)-octopamine (MNXM3679) + NAD(+) (MNXM8)
Not balanced or not checked.
Compounds:
- NADH (MNXM10; chebi:57945), C21H27N7O14P2, charge -2, SMILES NC(=O)C1=CN([C@@H]2O[C@H](COP(=O)([O-])OP(=O)([O-])OC[C@H]3O[C@@H](N4C=NC5=C4N=CN=C5N)[C@H](O)[C@@H]3O)[C@@H](O)[C@H]2O)C=CC1
- 2-Amino-1-(4-hydroxyphenyl)ethanone (MNXM1100123; sabiorkM:30858)
- (R)-octopamine (MNXM3679; chebi:141486), C8H12NO2, charge 1, SMILES [NH3+]C[C@H](O)C1=CC=C(O)C=C1
- NAD(+) (MNXM8; chebi:57540), C21H26N7O14P2, charge -1, SMILES NC(=O)C1=CC=C[N+]([C@@H]2O[C@H](COP(=O)([O-])OP(=O)([O-])OC[C@H]3O[C@@H](N4C=NC5=C4N=CN=C5N)[C@H](O)[C@@H]3O)[C@@H](O)[C@H]2O)=C1

The same reaction in each source database:
- SABIO-RK: NAD+ + 1-(4-Hydroxyphenyl)-2-aminoethanol = NADH + H+ + 2-Amino-1-(4-hydroxyphenyl)ethanone

Names: L-iditol 2-dehydrogenase
EC numbers: 1.1.1.14 (L-iditol 2-dehydrogenase)
Source identifiers: SABIO-RK 14910
MetaNetX MNXR172717
